Protein: SLC25A4 (solute carrier family 25 member 4)
Organism: Homo sapiens
Source: PhosphoSitePlus regulatory sites
Protein type: Membrane protein, integral; Membrane protein, multi-pass; Mitochondrial; Transporter; Transporter, SLC family
UniProt: P12235

Modified sites with a known effect (3):
- K23 acetylation: GVAAAVSkTAVAPIE | domain Mito_carr; TM | function: molecular association, regulation | note: Acetylation at K23 reduces binding of SLC25A4 to ADP. | PMID 34332952
- Y191 phosphorylation: IIIYRAAyFGVYDTA | domain Mito_carr; TM | process: cell growth, altered | note: required for an efficient oxidative growth in yeast | PMID 20007455
- Y195 phosphorylation: RAAYFGVyDTAKGML | domain Mito_carr; TM | process: cell growth, altered | note: required for an efficient oxidative growth in yeast | PMID 20007455
